3-deoxy-D-manno-octulosonate biosynthesis in Shewanella amazonensis (strain ATCC BAA-1098 / SB2B)

Class: Carbohydrate biosynthesis

Sub-pathway: 3-deoxy-D-manno-octulosonate from D-ribulose 5-phosphate
Step 2 of 3: 2-dehydro-3-deoxyphosphooctonate aldolase, gene kdsA (Sama_2561), UniProt A1S8Q7, EC 2.5.1.55
  D-arabinose 5-phosphate + phosphoenolpyruvate + H2O = 3-deoxy-alpha-D-manno-2-octulosonate-8-phosphate + phosphate [RHEA:14053]
  Location: Cytoplasm
  Evidence for the pathway: by sequence model
